# phthiocerol/phenolphthiocerol synthesis type-I polyketide synthase D
KEGG ortholog K12443
Symbol: ppsD
EC: 2.3.1.292

## Functional classification
* KEGG Orthology (KO) > Brite Hierarchies > Protein families: metabolism > Lipid biosynthesis proteins
* KEGG Orthology (KO) > Brite Hierarchies > Protein families: metabolism > Polyketide biosynthesis proteins
* Enzymes > 2. Transferases > 2.3  Acyltransferases > 2.3.1  Transferring groups other than aminoacyl groups > 2.3.1.292  (phenol)carboxyphthiodiolenone synthase
* Lipid biosynthesis proteins > Polyketide synthase > Modular PKS
* Polyketide biosynthesis proteins > Polyketide synthase (PKS) > Modular type I PKS > cis-AT PKS > Phthiocerol / Phenolphthiocerol PKS

## Genes in model organisms
* Mycobacterium tuberculosis H37Rv: ppsD

## Cross-references
* COG: COG3321

## References
* Trivedi OA et al. Dissecting the mechanism and assembly of a complex virulence mycobacterial lipid. Mol Cell 17:631-43 (2005) PMID:15749014
